RHEA:15085: alpha-N-acetylgalactosaminidase

Enzyme classification: EC 3.2.1.49, alpha-N-acetylgalactosaminidase
Equation: an N-acetyl-alpha-D-galactosaminyl-(1->3)-[alpha-L-fucosyl-(1->2)]-beta-D-galactosyl derivative + H2O = an alpha-L-fucosyl-(1->2)-beta-D-galactosyl derivative + N-acetyl-D-galactosamine
Left side:
- an N-acetyl-alpha-D-galactosaminyl-(1->3)-[alpha-L-fucosyl-(1->2)]-beta-D-galactosyl derivative [N-acetyl-α-D-galactosaminyl-(1→3)-[α-L-fucosyl-(1→2)]-β-D-galactose derivative]: CHEBI:140559; formula C20H34NO15R, charge 0; SMILES *O[C@@H]1O[C@H](CO)[C@H](O)[C@H](O[C@H]2O[C@H](CO)[C@H](O)[C@H](O)[C@H]2NC(C)=O)[C@H]1O[C@@H]1O[C@@H](C)[C@@H](O)[C@@H](O)[C@@H]1O
- H2O [water]: CHEBI:15377; formula H2O, charge 0; SMILES O
Right side:
- an alpha-L-fucosyl-(1->2)-beta-D-galactosyl derivative [α-L-fucosyl-(1→2)-β-D-galactoside]: CHEBI:140327; formula C12H21O10R, charge 0; SMILES *O[C@@H]1O[C@H](CO)[C@H](O)[C@H](O)[C@H]1O[C@@H]1O[C@@H](C)[C@@H](O)[C@@H](O)[C@@H]1O
- N-acetyl-D-galactosamine: CHEBI:28037; formula C8H15NO6, charge 0; SMILES CC(=O)N[C@H]1C(O)O[C@H](CO)[C@H](O)[C@@H]1O
Reaction SMILES (left to right): *O[C@@H]1O[C@H](CO)[C@H](O)[C@H](O[C@H]2O[C@H](CO)[C@H](O)[C@H](O)[C@H]2NC(C)=O)[C@H]1O[C@@H]1O[C@@H](C)[C@@H](O)[C@@H](O)[C@@H]1O.[H]O[H]>>*O[C@@H]1O[C@H](CO)[C@H](O)[C@H](O)[C@H]1O[C@@H]1O[C@@H](C)[C@@H](O)[C@@H](O)[C@@H]1O.CC(=O)N[C@H]1C(O)O[C@H](CO)[C@H](O)[C@@H]1O
Status: approved, chemically balanced.
Gene Ontology function: GO:0008456 alpha-N-acetylgalactosaminidase activity

Literature: PMID:9065462, PMID:9741689, PMID:19683538
